Tramadol
Rattus norvegicus, Comparative Toxicogenomics Database, MeSH D014147

Tramadol results in increased expression of protein:
- Alpl, Casp3, Got1, Gpt, Tnf (PMID 31618080)
- Adra1a, Drd2, Drd3 (PMID 15464068)
- Havcr1, Il1b (PMID 39848458)
- Spp1, Tnni3 (PMID 33645892)
- Bax (PMID 25550769)

Tramadol results in increased expression of mRNA:
- Ager, Atf4, Bax, Casp3, Eif2ak3, Eif2s1, Il1b, Nfkb1, Nlrp3, Parp1, Tnf (PMID 39848458)
- Htr2a (PMID 18417104)

Tramadol results in decreased expression of mRNA:
- Cat, Sod1, Sod2 (PMID 25550769)
- Bcl2, Bcl2l1 (PMID 39848458)
- Pdyn (PMID 17401159)

Tramadol results in decreased expression of protein:
- Bcl2, Bcl2l1, Nphs1 (PMID 39848458)
- Cat, Sod1 (PMID 31618080)

Tramadol binds to protein:
- Oprd1, Oprk1, Oprm1 (PMID 7562497)

Tramadol results in decreased activity of protein:
- Bche (PMID 28689766)
- Casp3 (PMID 28499616)

Tramadol results in increased activity of protein:
- Gpt (PMID 28689766)
- Htr2a (PMID 18417104)

Interactions in context:
- Rosmarinic Acid inhibits the reaction [Tramadol results in increased expression of AGER mRNA] (PMID 39848458)
- Vitamin E inhibits the reaction [Tramadol results in increased expression of ALPL protein] (PMID 31618080)
- Rosmarinic Acid inhibits the reaction [Tramadol results in increased expression of ATF4 mRNA] (PMID 39848458)
- Rosmarinic Acid inhibits the reaction [Tramadol results in increased expression of BAX mRNA] (PMID 39848458)
- Rosmarinic Acid inhibits the reaction [Tramadol results in increased expression of BAX protein] (PMID 39848458)
- Rosmarinic Acid inhibits the reaction [Tramadol results in decreased expression of BCL2 mRNA] (PMID 39848458)
- Rosmarinic Acid inhibits the reaction [Tramadol results in decreased expression of BCL2 protein] (PMID 39848458)
- Rosmarinic Acid inhibits the reaction [Tramadol results in decreased expression of BCL2L1 mRNA] (PMID 39848458)
- Rosmarinic Acid inhibits the reaction [Tramadol results in decreased expression of BCL2L1 protein] (PMID 39848458)
- Rosmarinic Acid inhibits the reaction [Tramadol results in increased expression of CASP3 mRNA] (PMID 39848458)
- Rosmarinic Acid inhibits the reaction [Tramadol results in increased expression of CASP3 protein] (PMID 39848458)
- Vitamin E inhibits the reaction [Tramadol results in increased expression of CASP3 protein] (PMID 31618080)
- Tramadol deficiency inhibits the reaction [Tramadol results in increased expression of CAT mRNA] (PMID 25550769)
- Ethanol promotes the reaction [Tramadol results in increased expression of [CKM protein binds to CKB protein]] (PMID 33645892)
- Tramadol promotes the reaction [Ethanol results in increased expression of [CKM protein binds to CKB protein]] (PMID 33645892)
- Tramadol results in increased expression of [CKM protein binds to CKB protein] (PMID 33645892)
- Tramadol promotes the reaction [Ethanol results in increased expression of DES protein] (PMID 33645892)
- Rosmarinic Acid inhibits the reaction [Tramadol results in increased expression of EIF2AK3 mRNA] (PMID 39848458)
- Rosmarinic Acid inhibits the reaction [Tramadol results in increased expression of EIF2S1 mRNA] (PMID 39848458)
- Tramadol promotes the reaction [Ethanol results in increased expression of GJA1 protein] (PMID 33645892)
- Vitamin E inhibits the reaction [Tramadol results in increased expression of GOT1 protein] (PMID 31618080)
- Rosmarinic Acid inhibits the reaction [Tramadol results in increased activity of GPT protein] (PMID 39848458)
- Vitamin E inhibits the reaction [Tramadol results in increased expression of GPT protein] (PMID 31618080)
- Rosmarinic Acid inhibits the reaction [Tramadol results in increased expression of HAVCR1 protein] (PMID 39848458)
- Ketanserin inhibits the reaction [Tramadol results in increased activity of HTR2A protein] (PMID 18417104)
- Tramadol promotes the reaction [Ethanol results in increased expression of IFNG protein] (PMID 33645892)
- Rosmarinic Acid inhibits the reaction [Tramadol results in increased expression of IL1B mRNA] (PMID 39848458)
- Rosmarinic Acid inhibits the reaction [Tramadol results in increased expression of IL1B protein] (PMID 39848458)
- Rosmarinic Acid inhibits the reaction [Tramadol results in increased expression of NFKB1 mRNA] (PMID 39848458)
- Rosmarinic Acid inhibits the reaction [Tramadol results in increased expression of NLRP3 mRNA] (PMID 39848458)
- Rosmarinic Acid inhibits the reaction [Tramadol results in decreased expression of NPHS1 protein] (PMID 39848458)
- [Tramadol binds to OPRD1 protein] which results in decreased uptake of Norepinephrine (PMID 7562497)
- [Tramadol binds to OPRD1 protein] which results in decreased uptake of Serotonin (PMID 7562497)
- [Tramadol binds to OPRK1 protein] which results in decreased uptake of Norepinephrine (PMID 7562497)
- [Tramadol binds to OPRK1 protein] which results in decreased uptake of Serotonin (PMID 7562497)
- [Tramadol binds to OPRM1 protein] which results in decreased uptake of Norepinephrine (PMID 7562497)
- [Tramadol binds to OPRM1 protein] which results in decreased uptake of Serotonin (PMID 7562497)
- Rosmarinic Acid inhibits the reaction [Tramadol results in increased expression of PARP1 mRNA] (PMID 39848458)
- [Tiletamine co-treated with Xylazine co-treated with Tramadol] results in increased expression of PRKAA1 mRNA (PMID 31276069)
- [Tiletamine co-treated with Xylazine co-treated with Tramadol] results in increased expression of PRKAA2 mRNA (PMID 31276069)
- Naloxone inhibits the reaction [Tramadol inhibits the reaction [Streptozocin results in decreased expression of SLC2A4 protein]] (PMID 11723065)
- Tramadol inhibits the reaction [Streptozocin results in decreased expression of SLC2A4 mRNA] (PMID 11723065)
- Tramadol inhibits the reaction [Streptozocin results in decreased expression of SLC2A4 protein] (PMID 11723065)
- Tramadol deficiency inhibits the reaction [Tramadol results in increased expression of SOD1 mRNA] (PMID 25550769)
- Tramadol deficiency inhibits the reaction [Tramadol results in increased expression of SOD2 mRNA] (PMID 25550769)
- Ethanol promotes the reaction [Tramadol results in increased expression of SPP1 protein] (PMID 33645892)
- Tramadol promotes the reaction [Ethanol results in increased expression of SPP1 protein] (PMID 33645892)
- [Acetaminophen co-treated with Tramadol] inhibits the reaction [Freund's Adjuvant results in increased expression of TNF protein] (PMID 17377112)
- Rosmarinic Acid inhibits the reaction [Tramadol results in increased expression of TNF mRNA] (PMID 39848458)
- Rosmarinic Acid inhibits the reaction [Tramadol results in increased expression of TNF protein] (PMID 39848458)
- Tramadol promotes the reaction [Ethanol results in increased expression of TNF protein] (PMID 33645892)
- Vitamin E inhibits the reaction [Tramadol results in increased expression of TNF protein] (PMID 31618080)
- Ethanol promotes the reaction [Tramadol results in increased expression of TNNI3 protein] (PMID 33645892)
- Tramadol promotes the reaction [Ethanol results in increased expression of TNNI3 protein] (PMID 33645892)
- Tramadol promotes the reaction [Ethanol results in increased expression of VIM protein] (PMID 33645892)

Effects on cell and tissue processes:
- Rosmarinic Acid inhibits the reaction [Tramadol results in increased alkaline phosphatase activity], in Serum (PMID 39848458)
- Tramadol results in increased alkaline phosphatase activity, in Serum (PMID 39848458)
- Rosmarinic Acid inhibits the reaction [Tramadol results in increased apoptotic chromosome condensation], in Hepatocytes (PMID 39848458)
- Tramadol results in increased apoptotic chromosome condensation, in Hepatocytes (PMID 39848458)
- Tramadol results in increased apoptotic process, in Testis (PMID 25550769)
- Tramadol results in increased apoptotic process, in Brain (PMID 25550769)
- Tramadol results in increased cardiac muscle hypertrophy, in Myocytes, Cardiac (PMID 33645892)
- Tramadol results in increased cell death, in Brain, Neurons (PMID 28499616)
- Tramadol results in increased cell death, in Liver (PMID 28689766)
- Tramadol results in increased cell growth, in Brain, Neurons (PMID 28499616)
- Ethanol promotes the reaction [[Tramadol results in increased cellular response to DNA damage stimulus] which results in increased abundance of 8-Hydroxy-2'-Deoxyguanosine], in Serum (PMID 33645892)
- Tramadol promotes the reaction [[Ethanol results in increased cellular response to DNA damage stimulus] which results in increased abundance of 8-Hydroxy-2'-Deoxyguanosine], in Serum (PMID 33645892)
- Tramadol results in increased cellular response to DNA damage stimulus, in Serum (PMID 33645892)
- [Tramadol results in increased cellular response to DNA damage stimulus] which results in increased abundance of 8-Hydroxy-2'-Deoxyguanosine, in Serum (PMID 33645892)
- Tramadol results in increased cholesterol biosynthetic process, in Serum (PMID 28689766)
- Tramadol promotes the reaction [[Ethanol affects cholesterol metabolic process] which results in decreased abundance of Cholesterol, HDL], in Serum (PMID 33645892)
- Tramadol promotes the reaction [[Ethanol affects cholesterol metabolic process] which results in increased abundance of Cholesterol], in Serum (PMID 33645892)
- Tramadol promotes the reaction [[Ethanol affects cholesterol metabolic process] which results in increased abundance of Cholesterol, LDL], in Serum (PMID 33645892)
- Tramadol promotes the reaction [[Ethanol affects cholesterol metabolic process] which results in increased abundance of Cholesterol, VLDL], in Serum (PMID 33645892)
- Ethanol promotes the reaction [Tramadol results in increased collagen fibril organization], in Myocardium (PMID 33645892)
- Tramadol promotes the reaction [Ethanol results in increased collagen fibril organization], in Myocardium (PMID 33645892)
- Tramadol results in increased collagen fibril organization, in Myocardium (PMID 33645892)
- Tramadol results in increased creatine kinase activity, in Serum (PMID 28499616)
- Rosmarinic Acid inhibits the reaction [[Tramadol affects creatinine metabolic process] which results in increased abundance of Creatinine], in Serum (PMID 39848458)
- Tramadol affects creatinine metabolic process, in Serum (PMID 39848458)
- [Tramadol affects creatinine metabolic process] which results in increased abundance of Creatinine, in Serum (PMID 39848458)
- Rosmarinic Acid inhibits the reaction [[Tramadol results in increased detection of oxidative stress] which results in decreased abundance of Glutathione], in Liver (PMID 39848458)
- Rosmarinic Acid inhibits the reaction [[Tramadol results in increased detection of oxidative stress] which results in decreased abundance of Glutathione], in Kidney (PMID 39848458)
- Rosmarinic Acid inhibits the reaction [[Tramadol results in increased detection of oxidative stress] which results in increased abundance of Malondialdehyde], in Liver (PMID 39848458)
- Rosmarinic Acid inhibits the reaction [[Tramadol results in increased detection of oxidative stress] which results in increased abundance of Malondialdehyde], in Kidney (PMID 39848458)
- Tramadol results in increased detection of oxidative stress, in Liver (PMID 39848458)
- Tramadol results in increased detection of oxidative stress, in Kidney (PMID 39848458)
- [Tramadol results in increased detection of oxidative stress] which results in decreased abundance of Glutathione, in Liver (PMID 39848458)
- [Tramadol results in increased detection of oxidative stress] which results in decreased abundance of Glutathione, in Kidney (PMID 39848458)
- [Tramadol results in increased detection of oxidative stress] which results in increased abundance of Malondialdehyde, in Liver (PMID 39848458)
- [Tramadol results in increased detection of oxidative stress] which results in increased abundance of Malondialdehyde, in Kidney (PMID 39848458)
- Rosmarinic Acid inhibits the reaction [[Tramadol results in increased DNA modification] which results in increased abundance of 8-Hydroxy-2'-Deoxyguanosine], in Liver (PMID 39848458)
- Tramadol results in increased DNA modification, in Liver (PMID 39848458)
- [Tramadol results in increased DNA modification] which results in increased abundance of 8-Hydroxy-2'-Deoxyguanosine, in Liver (PMID 39848458)
- Rosmarinic Acid inhibits the reaction [Tramadol results in decreased glutathione peroxidase activity], in Kidney (PMID 39848458)
- Rosmarinic Acid inhibits the reaction [Tramadol results in decreased glutathione peroxidase activity], in Liver (PMID 39848458)
- Tramadol results in decreased glutathione peroxidase activity, in Kidney (PMID 39848458)
- Tramadol results in decreased glutathione peroxidase activity, in Liver (PMID 39848458)
- Tramadol results in increased lactate dehydrogenase activity, in Serum (PMID 28499616)
- Tramadol results in increased lactate dehydrogenase activity, in Cerebral Cortex (PMID 28499616)
- Rosmarinic Acid inhibits the reaction [[Tramadol results in increased L-alanine:2-oxoglutarate aminotransferase activity] which results in increased activity of GPT protein], in Serum (PMID 39848458)
- Tramadol results in increased L-alanine:2-oxoglutarate aminotransferase activity, in Serum (PMID 39848458)
- [Tramadol results in increased L-alanine:2-oxoglutarate aminotransferase activity] which results in increased activity of GPT protein, in Serum (PMID 39848458)
- Rosmarinic Acid inhibits the reaction [Tramadol results in increased L-aspartate:2-oxoglutarate aminotransferase activity], in Serum (PMID 39848458)
- Tramadol results in increased L-aspartate:2-oxoglutarate aminotransferase activity, in Serum (PMID 28499616, 39848458)
- Rosmarinic Acid inhibits the reaction [Tramadol results in increased leukocyte migration involved in inflammatory response], in Liver (PMID 39848458)
- Rosmarinic Acid inhibits the reaction [Tramadol results in increased leukocyte migration involved in inflammatory response], in Kidney (PMID 39848458)
- Tramadol results in increased leukocyte migration involved in inflammatory response, in Liver (PMID 28689766, 39848458)
- Tramadol results in increased leukocyte migration involved in inflammatory response, in Kidney (PMID 28689766, 39848458)
- Ethanol promotes the reaction [[Tramadol affects lipid catabolic process] which results in increased abundance of Triglycerides], in Serum (PMID 33645892)
- Tramadol affects lipid catabolic process, in Serum (PMID 33645892)
- [Tramadol affects lipid catabolic process] which results in increased abundance of Malondialdehyde, in Serum (PMID 33645892)
- Tramadol promotes the reaction [[Ethanol affects lipid catabolic process] which results in increased abundance of Triglycerides], in Serum (PMID 33645892)
- Tramadol results in decreased lipid catabolic process, in Brain (PMID 28499616)
- Tramadol results in decreased lipid catabolic process, in Liver (PMID 28689766)
- Tramadol results in decreased lipid catabolic process, in Kidney (PMID 28689766)
- Tramadol promotes the reaction [[Ethanol affects lipid metabolic process] which results in increased abundance of Lipids], in Serum (PMID 33645892)
- Tramadol results in increased membrane lipid catabolic process, in Liver (PMID 31618080)
- Vitamin E inhibits the reaction [Tramadol results in increased membrane lipid catabolic process], in Liver (PMID 31618080)
- Rosmarinic Acid inhibits the reaction [Tramadol results in increased necrotic cell death], in Hepatocytes (PMID 39848458)
- Rosmarinic Acid inhibits the reaction [Tramadol results in increased necrotic cell death], in Kidney Tubules, Epithelial Cells (PMID 39848458)
- Tramadol results in increased necrotic cell death, in Hepatocytes (PMID 39848458)
- Tramadol results in increased necrotic cell death, in Kidney Tubules, Epithelial Cells (PMID 39848458)
- Tramadol results in increased negative regulation of glomerular filtration, in Serum (PMID 28689766)
- Tramadol affects norepinephrine metabolic process, in Brain (PMID 27641627)
- [Tramadol affects norepinephrine metabolic process] which results in increased abundance of Norepinephrine, in Brain (PMID 27641627)
- Ethanol promotes the reaction [Tramadol results in increased protein oxidation], in Serum (PMID 33645892)
- Tramadol promotes the reaction [Ethanol results in increased protein oxidation], in Serum (PMID 33645892)
- Tramadol results in decreased protein oxidation, in Brain (PMID 28499616)
- Tramadol results in increased protein oxidation, in Lung (PMID 28499616)
- Tramadol results in increased protein oxidation, in Heart (PMID 28499616)
- Tramadol results in increased protein oxidation, in Serum (PMID 33645892)
- Tramadol results in increased response to oxidative stress, in Liver (PMID 31618080)
- Vitamin E inhibits the reaction [Tramadol results in increased response to oxidative stress], in Liver (PMID 31618080)
- Tramadol affects serotonin metabolic process, in Brain (PMID 27641627)
- [Tramadol affects serotonin metabolic process] which results in increased abundance of Serotonin, in Brain (PMID 27641627)
- Diazepam promotes the reaction [Tramadol results in increased sleep] (PMID 27641627)
- Tramadol results in increased sleep (PMID 27641627)
- Rosmarinic Acid inhibits the reaction [Tramadol results in decreased superoxide dismutase activity], in Kidney (PMID 39848458)
- Rosmarinic Acid inhibits the reaction [Tramadol results in decreased superoxide dismutase activity], in Liver (PMID 39848458)
- Tramadol results in decreased superoxide dismutase activity, in Kidney (PMID 39848458)
- Tramadol results in decreased superoxide dismutase activity, in Liver (PMID 39848458)
- Tramadol promotes the reaction [[Ethanol affects triglyceride metabolic process] which results in increased abundance of Triglycerides], in Serum (PMID 33645892)
- Tramadol affects urate metabolic process, in Serum (PMID 28689766)
- Tramadol affects urate metabolic process, in Urine (PMID 28689766)
- Rosmarinic Acid inhibits the reaction [[Tramadol affects urea metabolic process] which results in increased abundance of Urea], in Serum (PMID 39848458)
- Tramadol affects urea metabolic process, in Serum (PMID 39848458)
- [Tramadol affects urea metabolic process] which results in increased abundance of Urea, in Serum (PMID 39848458)
- Tramadol results in increased vacuole organization, in Brain, Neurons (PMID 28499616)
